MNXR197474: reaction in the MetaNetX namespace

Reaction: S-adenosyl-L-homocysteine (MNXM1102167) + precorrin-7 (MNXM1372592) + CO2 (MNXM13) + 2 H(+) (MNXM1) = S-adenosyl-L-methionine (MNXM1363767) + precorrin-6B (MNXM729283)
Mass and charge balanced.
Compounds:
- S-adenosyl-L-homocysteine (MNXM1102167; chebi:57856), C14H20N6O5S, charge 0, SMILES NC1=NC=NC2=C1N=CN2[C@@H]1O[C@H](CSCC[C@H]([NH3+])C(=O)[O-])[C@@H](O)[C@H]1O
- precorrin-7 (MNXM1372592; seedM:cpd31609), C44H51N4O14, charge -7, SMILES CC1=C(CCC(=O)[O-])C2=N[C@@]1(C)CC1=C(CCC(=O)[O-])[C@](C)(CC(=O)[O-])C(=CC3=N[C@@](C)([C@@H]4N=C(C2C)[C@](C)(CCC(=O)[O-])[C@H]4CC(=O)[O-])[C@@](C)(CC(=O)[O-])[C@@H]3CCC(=O)[O-])N1
- CO2 (MNXM13; chebi:16526), CO2, charge 0, SMILES O=C=O
- H(+) (MNXM1; mnx:PROTON), H, charge 1, SMILES [H+]
- S-adenosyl-L-methionine (MNXM1363767; chebi:59789), C15H23N6O5S, charge 1, SMILES C[S+](CC[C@H]([NH3+])C(=O)[O-])C[C@H]1O[C@@H](N2C=NC3=C2N=CN=C3N)[C@H](O)[C@@H]1O
- precorrin-6B (MNXM729283; chebi:58532), C44H50N4O16, charge -6, SMILES C[C@@]1(CC(=O)[O-])C2=NC(=C1CCC(=O)[O-])C[C@]1(C)[NH2+]/C(=C\C3=N[C@H]([C@H](CC(=O)[O-])[C@@]3(C)CCC(=O)[O-])[C@]3(C)[NH2+]/C(=C\2)[C@@H](CCC(=O)[O-])[C@]3(C)CC(=O)[O-])C(CCC(=O)[O-])=C1CC(=O)[O-]

The same reaction in each source database:
- ModelSEED rxn47487: S-Adenosyl-L-methionine + Precorrin 6B = CO2 + S-Adenosyl-homocysteine + precorrin-7
